An enzyme

Reaction:
* (2S)-3-(1H-indol-3-yl)-2-isocyanopropanoate + 2-oxoglutarate + O2 = 3-[(Z)-2-isocyanoethenyl]-1H-indole + succinate + 2 CO2 + H2O

Reactions in KEGG:
* (2S)-3-(1H-Indol-3-yl)-2-isocyanopropanoate + 2-Oxoglutarate + Oxygen <=> 3-[(Z)-2-Isocyanoethenyl]-1H-indole + Succinate + 2 CO2 + H2O (R12082)

Substrates:
* (2S)-3-(1H-indol-3-yl)-2-isocyanopropanoate; 2-oxoglutarate; O2

Products:
* 3-[(Z)-2-isocyanoethenyl]-1H-indole; succinate; CO2; H2O

The enzyme described above: 3-[(Z)-2-isocyanoethenyl]-1H-indole synthase
EC 1.14.20.11
Class: Oxidoreductases > Acting on paired donors, with incorporation or reduction of molecular oxygen > With 2-oxoglutarate as one donor, and the other dehydrogenated
Systematic name: (2S)-3-(1H-indol-3-yl)-2-isocyanopropanoate,2-oxoglutarate:oxygen oxidoreductase (decarboxylating, 3-[(Z)-2-isocyanoethenyl]-1H-indole-forming)
Also called: ambI3 (gene name); famH3 (gene name); L-tryptophan isonitrile desaturase/decarboxylase (3-[(Z)-2-isocyanoethenyl]-1H-indole-forming)

Comment:
* The enzyme, characterized from the cyanobacterium Fischerella ambigua UTEX 1903, participates in the biosynthesis of hapalindole-type alkaloids. The enzyme catalyses an Fe2+, 2-oxoglutarate-dependent monooxygenation at C-3, which is followed by decarboxylation and dehydration, resulting in the generation of a cis C-C double bond. cf. EC 1.14.20.12, 3-[(E)-2-isocyanoethenyl]-1H-indole synthase.

Orthologs:
* 3-[(Z)-2-isocyanoethenyl]-1H-indole synthase (ambI3, K22876)

History:
* EC 1.14.20.11 created 2018

References:
* Hillwig ML et al. Biosynthesis of ambiguine indole alkaloids in cyanobacterium Fischerella ambigua. ACS Chem Biol 9:372-7 (2014) PMID:24180436
* Chang WC et al. In Vitro Stepwise Reconstitution of Amino Acid Derived Vinyl Isocyanide Biosynthesis: Detection of an Elusive Intermediate. Org Lett 19:1208-1211 (2017) PMID:28212039
